# BARD1 (BRCA1 associated RING domain 1)

Organism: Homo sapiens
Source: UbiBrowser, known E3 ligase substrates

E3 family: RING

Substrates (5):
- H2AX (H2A.X variant histone): PMID 22199232
- ESR1 (estrogen receptor 1): PMID 22199232
- POLR2A (RNA polymerase II subunit A): PMID 22199232
- BRCA1 (BRCA1 DNA repair associated): PMID 22199232
- POLR2H (RNA polymerase II, I and III subunit H): PMID 17283126
